A biosynthetic gene cluster
Organism: Epicoccum nigrum (NCBI taxon 105696)
Biosynthetic class: PKS
Locus: KZ107846.1, positions 1044598-1060063
Annotation: completeness unknown, quality questionable.

Genes, in cluster order
epnA (B5807_07929, OSS48297.1; 2579 aa, - strand): hypothetical protein. predicted role: biosynthetic; domain order PKS_KS(Iterative-KS) - PKS_AT - PKS_DH - cMT - PKS_ER - PKS_KR - PKS_PP
epnB (B5807_07930, OSS48491.1; 529 aa, - strand): hypothetical protein. predicted role: biosynthetic, additional
epnC (B5807_07931, OSS48490.1; 528 aa, - strand): hypothetical protein. predicted role: biosynthetic, additional; domains p450
epnD (B5807_07932, OSS48493.1; 577 aa, + strand): hypothetical protein. predicted role: transport

References: PMID 32527544, doi:10.3390/molecules25245997

This cluster makes epipyrone A (MIBiG BGC0002194).

Compounds
epipyrone A: C34H44O10, 612.7072 Da; SMILES CCC(C)CC(C)/C=C(/C=C(/C)\C=C\C=C\C=C\C=C\C=C\C1=CC(=C(C(=O)O1)[C@H]2[C@@H]([C@H]([C@H]([C@H](O2)CO)O)O)O)O)\C(=O)O; bioactivity: antifungal; database ids npatlas:NPA012345, pubchem:6451130